pigu, phosphatidylinositol glycan anchor biosynthesis, class U (Danio rerio)
============================================================

Lipid-related gene in the LIPID MAPS Proteome Database (LMP012068). Gene ID 560242. UniProt D5MQ15.

GO process: GPI anchor biosynthetic process (IEA)
GO component: integral component of membrane (IEA)
Domains: GPI transamidase subunit PIG-U